# cysteine-S-conjugate N-acetyltransferase
EC 2.3.1.80
Class: Transferases > Acyltransferases > Transferring groups other than aminoacyl groups
Systematic name: acetyl-CoA:S-substituted L-cysteine N-acetyltransferase

Reaction
acetyl-CoA + an L-cysteine-S-conjugate = CoA + an N-acetyl-L-cysteine-S-conjugate

Reactions in KEGG
Acetyl-CoA + S-Substituted L-cysteine <=> CoA + S-Substituted N-acetyl-L-cysteine (R04950)

Substrates
acetyl-CoA; L-cysteine-S-conjugate

Products
CoA; N-acetyl-L-cysteine-S-conjugate

Pathways
Glutathione metabolism (map00480)
Metabolic pathways (map01100)

Comment
S-Benzyl-L-cysteine and, in decreasing order of activity, S-butyl-L-cysteine, S-propyl-L-cysteine, O-benzyl-L-serine and S-ethyl-L-cysteine, can act as acceptors.

Orthologs
N-acetyltransferase 8 (NAT8, K20838): human NAT8

History
EC 2.3.1.80 created 1984

References
Duffel MW and Jakoby WB. Cysteine S-conjugate N-acetyltransferase from rat kidney microsomes. Mol Pharmacol 21:444-8 (1982) PMID:6892478
